EIF3C (eukaryotic translation initiation factor 3, subunit C)
Signalling relations curated in SPIKE. Organism: Homo sapiens.

Member of: eIF3 subunits complex (complex)
Interacts with: AAGAB (Y2H) [PMID 16169070]; EIF3G (IP) [PMID 16189514]; SNIP1 (Y2H) [PMID 15231748]; ACTB (Y2H) [PMID 17145710]; SMAD9 (IP) [PMID 15231748, 16189514]; EIF1AX (IP) [PMID 16189514]; COXFA4L2 (Y2H) [PMID 16169070]; INTS6 (Y2H) [PMID 10504338]; RCHY1 (IP) [PMID 16713569]